Text mining of the figure suggests these Homo sapiens genes: CYP27A1, CYP7B1

Caption: A Simplified Overview of the Major Bile-Acid and Neurosteroid Biosynthetic PathwaysThe bile-acid pathway is indicated in blue, and the neurosteroid pathway is indicated in red.
Paper: Sequence Alterations within CYP7B1 Implicate Defective Cholesterol Homeostasis in Motor-Neuron Degeneration. Maria K. Tsaousidou, et al. Am J Hum Genet. 2008 Feb 8;82(2):510-515. PMC2426914, Figure 1
Pathway figure: A Simplified Overview of the Major Bile-Acid and Neurosteroid Biosynthetic PathwaysThe bile-acid pathway is indicated in blue, and the neurosteroid pathway is indicated in red
